An enzyme

Reaction:
Eliminative cleavage of polysaccharides containing (1->4)-linked D-glucuronate or L-iduronate residues and (1->4)-alpha-linked 2-sulfoamino-2-deoxy-6-sulfo-D-glucose residues to give oligosaccharides with terminal 4-deoxy-alpha-D-gluc-4-enuronosyl groups at their non-reducing ends

Name of this enzyme: heparin lyase
EC 4.2.2.7
Class: Lyases > Carbon-oxygen lyases > Acting on polysaccharides
Systematic name: heparin lyase
Also called: heparin eliminase; heparinase

Orthologs:
heparin/heparan-sulfate lyase (hepB, K19051)
heparin lyase (hepA, K19050)

History:
EC 4.2.2.7 created 1972

References:
Hovingh P and Linker A. The enzymatic degradation of heparin and heparitin sulfate. 3. Purification of a heparitinase and a heparinase from flavobacteria. J Biol Chem 245:6170-5 (1970) PMID:5484472
